# KIF20B
Organism: Homo sapiens

Complexes listed under this subunit:
HT_DM_Cluster450: KIF20A, KIF20B, TRMT1 [Compleat; PMID 22036573]